# RCK family
Class: enzyme

Members:
- ciliogenesis associated kinase 1: CILK1 (ciliogenesis associated kinase 1)
- male germ cell associated kinase: MAK (male germ cell associated kinase)
- MOK protein kinase: MOK (MOK protein kinase)